Reaction: GMP-N-?-(N-?-acetyl lysine methyl ester) 5'-phosphoramidate (MNXM1093073) + H2O (WATER) = N-?-acetyl lysine methyl ester (MNXM1093425) + GMP (MNXM1101285)
Not balanced or not checked.
Compounds:
- GMP-N-?-(N-?-acetyl lysine methyl ester) 5'-phosphoramidate (MNXM1093073; biggM:gmplys)
- H2O (WATER; mnx:WATER), H2O, charge 0, SMILES [H]O[H]
- N-?-acetyl lysine methyl ester (MNXM1093425; biggM:nalme)
- GMP (MNXM1101285; chebi:58115), C10H12N5O8P, charge -2, SMILES NC1=NC2=C(N=CN2[C@@H]2O[C@H](COP(=O)([O-])[O-])[C@@H](O)[C@H]2O)C(=O)N1

The same reaction in each source database:
- BiGG: GMP C10H12N5O8P + N-?-acetyl lysine methyl ester = H2O H2O + GMP-N-?-(N-?-acetyl lysine methyl ester) 5'-phosphoramidate

Names: Purine Nucleoside Phorphoramidase

Source identifiers: BiGG PNSPA
MetaNetX MNXR162280
